Pathway figure: Illustrates that parasympathetic nerves facilitate the adhesion, migration, and invasion of cancer cells by activating the JAK2/STAT3 signaling cascade and the Ras/Raf/MEK/ERK1/2 pathway
Paper: Recent Advancements in the Relationship Between the Autonomic Nervous System and the Pancreas, Encompassing the Regulation of Regeneration and Apoptosis. Takayoshi Kiba, et al. Cells. 2025 Sep;14(17). PMC12427687, F4
Automatic matches of the figure's words to Homo sapiens gene names (unchecked): STAT3, CDH1, MMP9

Caption: Illustrates that parasympathetic nerves facilitate the adhesion, migration, and invasion of cancer cells by activating the JAK2/STAT3 signaling cascade and the Ras/Raf/MEK/ERK1/2 pathway. AC represents adenylyl cyclase; Gα refers to the G stimulatory α subunit; and Gβγ denotes the Gβγ complex
